Melanin and Melanin-Functionalized Nanoparticles as Promising Tools in Cancer Research—A Review
Melanin and Melanin-Functionalized Nanoparticles as Promising Tools in Cancer Research—A Review. Iasmina Marcovici, et al. Cancers (Basel). 2022 Apr;14(7):1838. PMC8998143, F2

Illustration of the key components in the signaling pathway of melanin synthesis. Keratinocytes trigger epidermal melanogenesis in response to UVR as follows: α-MSH is secreted by keratinocytes and stimulates MC1R, MC1R activates melanogenesis and TYR transcription, TYR promotes eumelanin synthesis, and ASIP blocks MC1R, leading to pheomelanin synthesis. This image was created using BioRender (BioRender.com).

Candidate Homo sapiens genes, from OCR of the figure and alias matching: TP53, MITF, ASIP
